Curated chemical-gene interactions, Comparative Toxicogenomics Database
Organism: Homo sapiens

Interactions in context:
- the compound inhibits the reaction [arsenite results in increased phosphorylation of RPS6KB1 protein] (PMID 22215663)

Effects on cell and tissue processes:
- the compound affects import into cell, in MDA-MB-231 Cells (PMID 38101600)
- the compound affects import into cell, in Neuroglia, Cell Line, Tumor (PMID 38101600)
- [the compound affects import into cell] which results in decreased uptake of Probenecid analog, in MDA-MB-231 Cells (PMID 38101600)
- [the compound affects import into cell] which results in decreased uptake of Probenecid analog, in Neuroglia, Cell Line, Tumor (PMID 38101600)

Compound: 2-(methylamino)isobutyric acid (MeSH C017911)
